PCGF2: innate immunity interactions
Curated in InnateDB. Organism: Homo sapiens.

- PCGF2 interacts with ELAVL1 (physical association; PCGF2 rna). anti bait coimmunoprecipitation, epithelial cell, cervical cancer cell line, PMID 19322201
- RNF2 interacts with PCGF2 (physical association). affinity chromatography technology, PMID 19636380; affinity chromatography technology, PMID 17936708; affinity chromatography technology, PMID 22493164; affinity chromatography technology, PMID 22844243; affinity chromatography technology, PMID 22325352; anti bait coimmunoprecipitation, epithelial cell, prostate gland, PMID 24457600; affinity chromatography technology, PMID 24457600